Organism: Pseudomonas aeruginosa PAO1
Location: Cytoplasmic
General function: proteolysis
Specific function: ATP-dependent peptidase activity, serine-type endopeptidase activity

Gene Ontology:
Function: ATP-dependent peptidase activity; serine-type endopeptidase activity
Process: proteolysis

Protein: probable ATP-dependent protease (PA4576)